Pathway: D-alanine degradation
Organism: Dechloromonas aromatica (strain RCB)

Class: Amino-acid degradation

Sub-pathway: NH(3) and pyruvate from D-alanine
Step 1 of 1: D-amino acid dehydrogenase, gene dadA (Daro_3842), UniProt Q479B1, EC 1.4.99.-
  a D-alpha-amino acid + A + H2O = a 2-oxocarboxylate + AH2 + NH4(+) [RHEA:18125]
  Cofactors: FAD
  Function: Oxidative deamination of D-amino acids.
